A drug

[Properties]
  Formula: C19H21N5O2. 2HCl
  Exact mass: 423.1229
  Mol weight: 424.32

[Efficacy]
  Antisecretory (gastric acid), Anti-ulcerative, Muscarinic acetylcholine receptor antagonist

[Targets]
  CHRM1
  CHRM4
  CHRM5
  CHRM3
  CHRM2

[Pathways of the targets]
  Calcium signaling pathway (hsa04020)
  Neuroactive ligand-receptor interaction (hsa04080)
  Cholinergic synapse (hsa04725)
  Gastric acid secretion (hsa04971)
  Pancreatic secretion (hsa04972)

[Interactions]
  Drug interaction

[Class]
  Neuropsychiatric agent
  DG01491  Muscarinic cholinergic receptor antagonist
  Gastrointestinal agent
  DG01975  Agents for peptic ulcer

This drug is Pirenzepine hydrochloride (USAN).
KEGG drug D01297

[Classification]
  Anatomical Therapeutic Chemical (ATC) classification > A ALIMENTARY TRACT AND METABOLISM > A02 DRUGS FOR ACID RELATED DISORDERS > A02B DRUGS FOR PEPTIC ULCER AND GASTRO-OESOPHAGEAL REFLUX DISEASE (GORD) > A02BX Other drugs for peptic ulcer and gastro-oesophageal reflux disease (GORD) > A02BX03 Pirenzepine
  Risk category of Japanese OTC drugs > Second-class OTC drugs > Inorganic and organic chemicals > Pirenzepine
  Drug groups > Neuropsychiatric agent > DG01491  Muscarinic cholinergic receptor antagonist > DG00026  Pirenzepine
  Drug groups > Gastrointestinal agent > DG01975  Agents for peptic ulcer > DG00026  Pirenzepine
  Target-based classification of drugs > G Protein-coupled receptors > Rhodopsin family > Acetylcholine (muscarinic) > CHRM

[Comment]
  Tricyclic compound
  ATC code: A02BX03
  Chemical structure group: DG00026
  Product (DG00026): D05276<JP>

[Cross-references]
  CAS: 29868-97-1
  PubChem: 7848360
  ChEBI: 32014
  LigandBox: D01297
  J-GLOBAL: J259.362I
